# C19-Steroid hormone biosynthesis (androgen backdoor pathway), pregnenolone => androsterone => dihydrotestosterone
KEGG module M00977
Class: Pathway modules > Lipid metabolism > Sterol biosynthesis

## Reaction steps
1) Pregnenolone => 17alpha-Hydroxypregnenolone. Pregnenolone + [Reduced NADPH---hemoprotein reductase] + Oxygen <=> 17alpha-Hydroxypregnenolone + [Oxidized NADPH---hemoprotein reductase] + H2O (R03783, EC 1.14.14.19); catalysed by steroid 17alpha-monooxygenase / 17alpha-hydroxyprogesterone deacetylase (CYP17A, K00512). Genes: human CYP17A1.
2) 17alpha-Hydroxypregnenolone => 17alpha-Hydroxyprogesterone. 17alpha-Hydroxypregnenolone + NAD+ <=> 17alpha-Hydroxyprogesterone + NADH + H+ (R03327, EC 1.1.1.145, 5.3.3.1); catalysed by 3beta-hydroxy-Delta5-steroid dehydrogenase / steroid Delta-isomerase (HSD3B, K00070). Genes: human HSD3B1, HSD3B2.
3) 17alpha-Hydroxyprogesterone => 5alpha-Pregnan-17alpha-ol-3,20-dione. 5alpha-Pregnan-17alpha-ol-3,20-dione + NADP+ <=> 17alpha-Hydroxyprogesterone + NADPH + H+ (R13215, EC 1.3.1.22); catalysed by 3-oxo-5-alpha-steroid 4-dehydrogenase 1 (SRD5A1, K12343). Genes: human SRD5A1.
4) 5alpha-Pregnan-17alpha-ol-3,20-dione => 5alpha-Pregnane-3alpha,17alpha-diol-20-one. 5alpha-Pregnan-17alpha-ol-3,20-dione + NADH + H+ <=> 5alpha-Pregnane-3alpha,17alpha-diol-20-one + NAD+ (R13216, EC 1.1.1.239, 1.1.1.357); catalysed by 3alpha-hydroxysteroid 3-dehydrogenase / chlordecone reductase (AKR1C4, K00037), 3alpha-hydroxysteroid 3-dehydrogenase (AKR1C2, K00089), 17beta-estradiol 17-dehydrogenase / all-trans-retinol dehydrogenase (NAD+) / 3alpha(17beta)-hydroxysteroid dehydrogenase (NAD+) (HSD17B6, K13369). Genes: human AKR1C4, AKR1C1, AKR1C2, HSD17B6. Alternatively: 5alpha-Pregnan-17alpha-ol-3,20-dione + NADPH + H+ <=> 5alpha-Pregnane-3alpha,17alpha-diol-20-one + NADP+ (R13217, EC 1.1.1.357); catalysed by 3alpha-hydroxysteroid 3-dehydrogenase / chlordecone reductase (AKR1C4, K00037), 3alpha-hydroxysteroid 3-dehydrogenase (AKR1C2, K00089). Genes: human AKR1C4, AKR1C1, AKR1C2.
5) 5alpha-Pregnane-3alpha,17alpha-diol-20-one => Androsterone. 5alpha-Pregnane-3alpha,17alpha-diol-20-one + [Reduced NADPH---hemoprotein reductase] + Oxygen <=> Androsterone + Acetate + [Oxidized NADPH---hemoprotein reductase] + H2O (R13218, EC 1.14.14.32); catalysed by steroid 17alpha-monooxygenase / 17alpha-hydroxyprogesterone deacetylase (CYP17A, K00512). Genes: human CYP17A1.
6) Androsterone => Androstan-3alpha,17beta-diol. Androstan-3alpha,17beta-diol + NAD+ <=> Androsterone + NADH + H+ (R13039, EC 1.1.1.51, 1.1.1.-); catalysed by aldo-keto reductase family 1 member C3 (AKR1C3, K04119). Genes: human AKR1C8, AKR1C3. Alternatively: Androsterone + NADPH + H+ <=> Androstan-3alpha,17beta-diol + NADP+ (R13219, EC 1.1.1.51, 1.1.1.64); catalysed by aldo-keto reductase family 1 member C3 (AKR1C3, K04119), testosterone 17beta-dehydrogenase (NADP+) (HSD17B3, K10207). Genes: human AKR1C8, AKR1C3, HSD17B3.
7) Androstan-3alpha,17beta-diol => Dihydrotestosterone. Androstan-3alpha,17beta-diol + NAD+ <=> Dihydrotestosterone + NADH + H+ (R04330, EC 1.1.1.239, 1.1.1.357, 1.1.1.53); catalysed by 3alpha-hydroxysteroid 3-dehydrogenase (AKR1C2, K00089), 17beta-estradiol 17-dehydrogenase / all-trans-retinol dehydrogenase (NAD+) / 3alpha(17beta)-hydroxysteroid dehydrogenase (NAD+) (HSD17B6, K13369). Genes: human AKR1C1, AKR1C2, HSD17B6. Alternatively: Androstan-3alpha,17beta-diol + NADP+ <=> Dihydrotestosterone + NADPH + H+ (R08963, EC 1.1.1.357, 1.1.1.50); catalysed by 3alpha-hydroxysteroid 3-dehydrogenase / chlordecone reductase (AKR1C4, K00037), 3alpha-hydroxysteroid 3-dehydrogenase (AKR1C2, K00089). Genes: human AKR1C4, AKR1C1, AKR1C2.

## Required orthologs, block by block
1) steroid 17alpha-monooxygenase / 17alpha-hydroxyprogesterone deacetylase (CYP17A, K00512)
2) 3beta-hydroxy-Delta5-steroid dehydrogenase / steroid Delta-isomerase (HSD3B, K00070)
3) 3-oxo-5-alpha-steroid 4-dehydrogenase 1 (SRD5A1, K12343)
4) 17beta-estradiol 17-dehydrogenase / all-trans-retinol dehydrogenase (NAD+) / 3alpha(17beta)-hydroxysteroid dehydrogenase (NAD+) (HSD17B6, K13369) or 3alpha-hydroxysteroid 3-dehydrogenase (AKR1C2, K00089) or 3alpha-hydroxysteroid 3-dehydrogenase / chlordecone reductase (AKR1C4, K00037)
5) aldo-keto reductase family 1 member C3 (AKR1C3, K04119) or testosterone 17beta-dehydrogenase (NADP+) (HSD17B3, K10207)

## Logical definition
K00512 K00070 K12343 (K13369,K00089,K00037) (K04119,K10207)

## Organisms with the complete set
* 196 genomes: Animals 191, Other 5
* Including Homo sapiens (human), Mus musculus (house mouse)

## Pathways
* Steroid hormone biosynthesis (map00140)
* Metabolic pathways (map01100)

## References
* Miller WL and Auchus RJ. The "backdoor pathway" of androgen synthesis in human male sexual development. PLoS Biol 17:e3000198 (2019) doi:10.1371/journal.pbio.3000198
